ZDB-PUB-190423-3
GO-CAM causal activity model. Organism: Danio rerio.

Steps, upstream to downstream:
1. activity of rap1b [mutant phenotype: PMID 31006651]
   occurs in: posterior lateral plate mesoderm [PMID 31006651]
   is causally upstream of, positive effect (+) step 3 (hematopoietic stem cell differentiation) [mutant phenotype: PMID 31006651]; step 2 (itgb1b activity) [mutant phenotype: PMID 31006651]
2. activity of itgb1b [mutant phenotype: PMID 31006651]
   occurs in: posterior lateral plate mesoderm [PMID 31006651]
   part of: cell adhesion mediated by integrin [PMID 31006651]
3. hematopoietic stem cell differentiation
   occurs in: ventral wall of dorsal aorta [PMID 31006651]
4. cell adhesion mediated by integrin
   occurs in: posterior lateral plate mesoderm [PMID 31006651]
   part of: endothelial cell-matrix adhesion (occurs in somite) [PMID 31006651]
   is causally upstream of, positive effect (+) step 5 (Notch signaling pathway) [mutant phenotype: PMID 31006651]
5. Notch signaling pathway
   occurs in: posterior lateral plate mesoderm [PMID 31006651]
   part of: hematopoietic stem cell differentiation [PMID 31006651]

Gene products: itgb1b, rap1b